Pathway figure: Metabolic Engineering of Model Microorganisms for the Production of Xanthophyll
Paper: Metabolic Engineering of Model Microorganisms for the Production of Xanthophyll. Nan Wang, et al. Microorganisms. 2023 May;11(5). PMC10223009, F3
Possible Homo sapiens genes, matched automatically to the figure's text: IDUA, BRCA2, FANCD2, PSEN1, DECR1

Caption: Metabolic engineering strategies for xanthophyll synthesis in model microorganisms illustrating five levels: protein engineering of key enzymes, compartmentalization of metabolic pathway, enhancement of metabolic flux, network regulation of metabolic pathway, and selection of microbial hosts. Protein engineering of key enzymes: directed evolution, truncation, or fusion expression is used to manipulate the enzyme protein through the color-based screening or yield comparison, obtaining an enzyme with improved catalytic activity. Dashed box: rational design of enzymes based on three-dimensional structure of proteins and computer modeling for rapid acquisition of improved enzymes. Compartmentalization of metabolic pathway: localization of metabolic pathways to various organelles, exploiting the different characteristics of various organelles to improve reaction efficiency, increase storage capacity, and reduce cytotoxicity. Dashed box: glycosylation of xanthophyll or engineering transport to promote xanthophyll solubilization or secretion, breaking through various regulatory barriers of the host. Enhancement of metabolic flux: breaking the metabolic flux bottleneck by increasing the gene copy number of the rate-limiting enzyme. Network regulation of metabolic pathway (in dashed box): based on omics data and regulatory elements, regulating the metabolic network at a holistic level to adapt host cell to the xanthophyll synthetic pathway. Selection of microbial hosts: microbial hosts are selected according to different research purposes (e.g., characterization of enzyme function, validation of metabolic pathway availability and regulatory circuits, high yield, etc.). Dashed box: custom synthesized organelles specifically for xanthophyll synthesis in microbial host, and in vitro synthesis of xanthophyll using a cell-free system. Future prospect: upgrade of industrial production model from “Black Pollution” to “Green Fortune”. The dotted line indicates future research directions for the new strategies
